Androstenediol (cpd02637) in ModelSEED biochemistry

formula C19H30O2, charge 0, mass 290.0; SMILES C[C@]12CC[C@H]3[C@@H](CC=C4C[C@@H](O)CC[C@@]43C)[C@@H]1CC[C@@H]2O; InChIKey QADHLRWLCPCEKT-LOVVWNRFSA-N

Synonyms: (3beta,17beta)-androst-5-ene-3,17-diol; 3beta,17beta-Dihydroxy-5-androstene; 3beta,17beta-Dihydroxyandrost-5-ene; 3beta,17beta-dihydroxyandrost-5-ene; 5-androstenediol; Androst-5-ene-3beta,17beta-diol; androst-5-en-3beta,17beta-diol; androst-5-ene-3beta,17beta-diol

KEGG C04295; MetaCyc CPD-23957; ChEBI 2710

Formed in:
- NADH + H+ + Testosterone <=> NAD + Androstenediol (rxn01809, EC 1.1.1.145, 5.3.3.1)
- NADPH + H+ + Testosterone <=> NADP + Androstenediol (rxn01810, EC 1.1.1.145, 5.3.3.1)
Consumed in:
- NAD + Androstenediol <=> NADH + H+ + DHA (rxn02446, EC 1.1.1.51)
- NADP + Androstenediol <=> NADPH + H+ + DHA (rxn02447, EC 1.1.1.51)
- O2 + Androstenediol + reduced [NADPH--hemoprotein reductase] <=> H2O + H+ + androst-5-en-3beta,7alpha,17beta-triol + oxidized [NADPH--hemoprotein reductase] (rxn52232)
- NAD + Androstenediol <=> NADH + H+ + 17beta-hydroxy-androst-5-en-3-one (rxn54185)